L-lysyl(36)-[histone H3] (cpd43300) in ModelSEED biochemistry

Formed in:
- O2 + 2-Oxoglutarate + N(6)-methyl-L-lysyl(36)-[histone H3] <=> CO2 + Succinate + Formaldehyde + L-lysyl(36)-[histone H3] (rxn48646)
- 2 O2 + 2 2-Oxoglutarate + N(6),N(6)-dimethyl-L-lysyl(36)-[histone H3] <=> 2 CO2 + 2 Succinate + 2 Formaldehyde + L-lysyl(36)-[histone H3] (rxn51479)
Consumed in:
- 2 S-Adenosyl-L-methionine + L-lysyl(36)-[histone H3] <=> 2 S-Adenosyl-homocysteine + 2 H+ + N(6),N(6)-dimethyl-L-lysyl(36)-[histone H3] (rxn54846)
- S-Adenosyl-L-methionine + L-lysyl(36)-[histone H3] <=> S-Adenosyl-homocysteine + H+ + N(6)-methyl-L-lysyl(36)-[histone H3] (rxn54847)
- 3 S-Adenosyl-L-methionine + L-lysyl(36)-[histone H3] <=> 3 S-Adenosyl-homocysteine + 3 H+ + N(6),N(6),N(6)-trimethyl-L-lysyl(36)-[histone H3] (rxn54850)